Organism: Sus scrofa (Pig)

Sub-pathway: CoA from (R)-pantothenate
Step 4 of 5: Bifunctional coenzyme A synthase, gene COASY, UniProt Q8MIR4, EC 2.7.7.3, 2.7.1.24
  (R)-4'-phosphopantetheine + ATP + H(+) => 3'-dephospho-CoA + diphosphate [RHEA:19801] PMID:11994049, PMID:6312972
  3'-dephospho-CoA + ATP => ADP + CoA + H(+) [RHEA:18245] PMID:11994049, PMID:6312972
  Location: Cytoplasm, cytosol. Mitochondrion matrix
  Evidence for the pathway: experimental (PMID:11994049, PMID:6312972)
Step 5 of 5: Bifunctional coenzyme A synthase, gene COASY, UniProt Q8MIR4, EC 2.7.7.3, 2.7.1.24
  (R)-4'-phosphopantetheine + ATP + H(+) => 3'-dephospho-CoA + diphosphate [RHEA:19801] PMID:11994049, PMID:6312972
  3'-dephospho-CoA + ATP => ADP + CoA + H(+) [RHEA:18245] PMID:11994049, PMID:6312972
  Location: Cytoplasm, cytosol. Mitochondrion matrix
  Evidence for the pathway: experimental (PMID:11994049, PMID:6312972)

Pathway: coenzyme A biosynthesis (cofactor biosynthesis) in Sus scrofa (Pig).
